Regulon: ModE regulon
Organism: Haemophilus influenzae Rd KW20
Source: RegPrecise 3
Regulator type: Transcription factor
Regulation mode: repressor (activator)
Size: 10 genes in 5 operons
Method: comparative genomics reconstruction; positions are relative to the first gene's start codon
Biological process: Molybdenum homeostasis
Effector: Molybdate
Regulator family: ModE
Regulator locus tag: HI1694
Regulog: ModE - Pasteurellales

Regulated operons:
Operon ybgI
  Site: ATCGCTATAAATTTATGTATATAATGAA at -161 (score 6.5)
  ybgI (HI0105): Conserved metal-binding protein
Operon moaA-moaC-moaD-moaE
  Site: TTCATTATGTATTTTTTTATATAATTGA at -246 (score 6.8)
  moaA (HI1676): Molybdenum cofactor biosynthesis protein A
  moaC (HI1675): Molybdenum cofactor biosynthesis protein C
  moaD (HI1674): Molybdopterin synthase sulfur carrier subunit
  moaE (HI1673): Molybdopterin synthase catalytic subunit
Operon momA
  Site: TTCATTATACAATTTTATATATATCGAT at -60 (score 6.8)
  momA (HI1525): Predicted ABC transporter, substrate-binding protein
Operon modA-modB-modC
  Site: AGCGTTATATATTTTACTAAATAATTTT at -101 (score 6.2)
  modA (HI1693): Molybdate ABC transporter, substrate-binding protein
  modB (HI1692): Molybdate ABC transporter, permease protein
  modC (HI1691): Molybdate ABC transporter, ATP-binding protein
Operon modE
  Site: AACGTTATTTACTTGATTATATATTGAA at -118 (score 5.9)
  modE (HI1694): Molybdate-responsive transcriptional regulator ModE
